Organism: Blochmanniella floridana

Sub-pathway: AMP from ADP
Step 1 of 1: Adenylate kinase, gene adk (Bfl302), UniProt Q7VRB6, EC 2.7.4.3
  AMP + ATP = 2 ADP [RHEA:12973]
  Location: Cytoplasm
  Function: Catalyzes the reversible transfer of the terminal phosphate group between ATP and AMP. Plays an important role in cellular energy homeostasis and in adenine nucleotide metabolism.
  Evidence for the pathway: by sequence model

Sub-pathway: AMP from adenine
Step 1 of 1: Adenine phosphoribosyltransferase, gene apt (Bfl300), UniProt Q7VRB8, EC 2.4.2.7
  AMP + diphosphate = 5-phospho-alpha-D-ribose 1-diphosphate + adenine [RHEA:16609]
  Location: Cytoplasm
  Function: Catalyzes a salvage reaction resulting in the formation of AMP, that is energically less costly than de novo synthesis.
  Evidence for the pathway: by sequence model

Pathway: AMP biosynthesis via salvage pathway (purine metabolism) in Blochmanniella floridana.
